One subsystem of Casini2022 - Methanothermobacter marburgensis Marburg (BioModels MODEL2211290003), a genome-scale metabolic model of Methanothermobacter marburgensis str. Marburg: 8 reactions and 6 genes.

1. Mvk: Mevalonate kinase atp, EC 2.7.1.36
   ATP + (R)-mevalonate, mevalonate, mevalonic acid -> ADP + Intracellular proton, H+_c + (R)-5-phosphomevalonate, (R)-mevalonate 5-phosphate  (cytosol)
   Genes: ISG34_02665
   KEGG R02245

2. PMD: phosphomevalonate decarboxylase or Diphosphomevalonate decarboxylase
   (R)-5-phosphomevalonate, (R)-mevalonate 5-phosphate + Intracellular proton, H+_c -> isopentenyl phosphate + H2O + CO2  (cytosol)
   Genes: ISG34_02660

3. IPK: Isopentenyl phosphate kinase, EC 2.7.4.26
   isopentenyl phosphate + ATP + Intracellular proton, H+_c -> Isopentenyl diphosphate + ADP  (cytosol)
   Genes: ISG34_02670
   KEGG R10093

4. IDI2: Isopentenyl-diphosphate D-isomerase, EC 5.3.3.2
   Isopentenyl diphosphate <-> Dimethylallyl diphosphate, prenyl-diphosphate, dimethylallyl pyrophosphate  (cytosol)
   Genes: ISG34_02675
   KEGG R01123

5. IdsA: Dimethylallyltranstransferase, EC 2.5.1.1
   Dimethylallyl diphosphate, prenyl-diphosphate, dimethylallyl pyrophosphate + Isopentenyl diphosphate -> Geranyl diphosphate + Diphosphate + Intracellular proton, H+_c  (cytosol)
   Genes: ISG34_02685
   KEGG R01658

6. IdsA: Geranyltranstransferase, EC 2.5.1.10
   Geranyl diphosphate + Isopentenyl diphosphate -> Farnesyl diphosphate, farnesyl pyrophosphate, (2E,6E)-farnesyl diphosphate + Diphosphate + Intracellular proton, H+_c  (cytosol)
   Genes: ISG34_02685
   KEGG R02003

7. IdsA: Farnesyltranstransferase, EC 2.5.1.29
   Farnesyl diphosphate, farnesyl pyrophosphate, (2E,6E)-farnesyl diphosphate + Isopentenyl diphosphate -> Diphosphate + geranylgeranyl diphosphate + Intracellular proton, H+_c  (cytosol)
   Genes: ISG34_02685
   KEGG R02061

8. Upps: Tritrans,polycis-undecaprenyl-diphosphate synthase, EC 2.5.1.89
   geranylgeranyl diphosphate + 7 Isopentenyl diphosphate -> 7 Diphosphate + tri-trans,hepta-cis-undecaprenyl diphosphate, tri-trans-poly-cis-undecaprenyl diphosphate + 7 Intracellular proton, H+_c  (cytosol)
   Genes: ISG34_03385
   KEGG R09730

Genes: ISG34_02665, ISG34_02660, ISG34_02670, ISG34_02675, ISG34_02685, ISG34_03385

Subsystem: Isoprenoid Biosynthesis, Lipid Biosynthesis